# APLNR-BDKRB2 complex

Organism: Homo sapiens
Source: CORUM
Cell line: HEK293 cells
Purification: bioluminescence resonance energy transfer; coimmunoprecipitation; fluorescent resonance energy transfer; proximity ligation assay
Reference: PMID 32407761

Apelin receptor (APJ) and bradykinin B2 receptor (B2R) play an important role in many physiological processes and share multiple similar characteristics in distribution and functions in the cardiovascular system. A suite of bioluminescence and fluorescence resonance energy transfer (BRET and FRET), proximity ligation assay (PLA), and co-immunoprecipitation (Co-IP) was exploited to demonstrate formation of functional APJ and B2R heterodimer in HUVECs and transfected cells. Stimulation with apelin-13 and bradykinin (BK) increased the phosphorylation of the endothelial nitric oxide synthase (eNOS) in HUVECs, which could be inhibited by the silencing of APJ or B2R, indicating the APJ-B2R dimer is critical for eNOS phosphorylation in HUVECs. The increase of NOS and extracellular signal regulated kinases 1/2 (ERK1/2) phosphorylation mediated by APJ/B2R dimer can be inhibited by U0126 and U73122, respectively, suggesting that the heterodimer might activate the PLC/ERK1/2/eNOS signaling pathway, and finally leading to a significant increase in cell proliferation (PMID: 32407761).

Subunits (2):
- APLNR (apelin receptor): Apelin receptor
- BDKRB2 (bradykinin receptor B2): B2 bradykinin receptor

Synonyms: APJ-B2R complex
Functions: G protein-coupled receptor signaling pathway; cell population proliferation; apelin receptor signaling pathway; regulation of ERK1 and ERK2 cascade
